MNXR175534: L-amino-acid oxidase

Reaction: a proteinogenic amino acid + O2 + H2O = 2-Oxo-carboxylates + NH4(+) + H2O2
Not balanced or not checked.
Compounds:
- a proteinogenic amino acid (MNXM1075; metacycM:Amino-Acids-20), C2H4NO2*, charge 0, SMILES [*][C@H]([NH3+])C(=O)[O-]
- O2 (MNXM735438; chebi:15379), O2, charge 0, SMILES O=O
- H2O (WATER; mnx:WATER), H2O, charge 0, SMILES [H]O[H]
- 2-Oxo-carboxylates (MNXM481104; seedM:cpd21904), C2O3*, charge -1, SMILES [*]C(=O)C(=O)[O-]
- NH4(+) (MNXM729302; chebi:28938), H4N, charge 1, SMILES [H][N+]([H])([H])[H]
- H2O2 (MNXM732620; chebi:16240), H2O2, charge 0, SMILES [H]OO[H]
EC numbers: 1.4.3.2 (L-amino-acid oxidase)

The same reaction in each source database:
- ModelSEED rxn19999 (L-amino-acid oxidase; L-AMINO-ACID-OXIDASE-RXN.c; L-amino-acid:oxygen oxidoreductase (deaminating); Ophio-amino-acid oxidase; ophio-amino-acid oxidase): H2O + O2 + Amino-Acids-20 = NH3 + H2O2 + 2-Oxo-carboxylates
- ModelSEED rxn37601 (L-amino-acid oxidase; L-AMINO-ACID-OXIDASE-RXN.w; L-amino-acid:oxygen oxidoreductase (deaminating); Ophio-amino-acid oxidase; ophio-amino-acid oxidase): H2O + O2 + Amino-Acids-20 = NH3 + H2O2 + 2-Oxo-carboxylates
- ModelSEED rxn41904: H2O + O2 + Amino-Acids-20 = H2O2 + NH4+ + 2-Oxo-carboxylates
